Organism: Homo sapiens
Source: miRTarBase
Content: experimentally tested microRNA to target interactions; genes are those of the organism named

Repressed targets with strong evidence (11):
- MYCN (MYCN proto-oncogene, bHLH transcription factor): Luciferase reporter assay; PMID 27764804
- MET (MET proto-oncogene, receptor tyrosine kinase): Luciferase reporter assay, Western blot; PMID 21418558
- HDAC1 (histone deacetylase 1): Luciferase reporter assay, Western blot; PMID 21418558
- HMGB1 (high mobility group box 1): Luciferase reporter assay, Western blotting, qRT-PCR; PMID 33645622
- HSPA1A (heat shock protein family A (Hsp70) member 1A): Luciferase reporter assay (site CAGAGAUGAAUUUAUACUGCCAU); PMID 32374522
- GMNN (geminin DNA replication inhibitor): Luciferase reporter assay, Western blot; PMID 21418558
- SIRT1 (sirtuin 1): Luciferase reporter assay, Western blot; PMID 21418558
- NEAT1 (nuclear paraspeckle assembly transcript 1): Luciferase reporter assay, qRT-PCR; PMID 26242266
- CCNE2 (cyclin E2): Luciferase reporter assay, Western blot; PMID 21418558
- CDK6 (cyclin dependent kinase 6): Reporter assay;Western blot; PMID 19833767
- CDC25A (cell division cycle 25A): Reporter assay;Western blot; PMID 19833767

Tested and not found to be a functional target (1):
- CDK4 (cyclin dependent kinase 4): Western blot; PMID 19833767

Weak evidence from HITS-CLIP, PMID 22927820 (1):
MKLN1

Weak evidence from HITS-CLIP, PMID 23313552 (2):
- POTED (POTE ankyrin domain family member D)
- JARID2 (jumonji and AT-rich interaction domain containing 2)

Weak evidence from HITS-CLIP, PMID 23824327 (7):
AASDHPPT, CLIC5, CPEB3, DDA1, IER5, ITGB3, SSX5

Weak evidence from HITS-CLIP, PMID 24906430 (2):
- ITGA11 (integrin subunit alpha 11)
- VAV3 (vav guanine nucleotide exchange factor 3)

Weak evidence from HITS-CLIP, PMID 28735896 (1):
- MRNIP (MRN complex interacting protein)

Weak evidence from PAR-CLIP, PMID 20371350 (9):
COA8, E2F3, HSPA1B, PAPLN, SMAD4, TPCN2, VASN, VCF1, VPS37D

Weak evidence from PAR-CLIP, PMID 21572407 (11):
- BMP3 (bone morphogenetic protein 3)
- CBX3 (chromobox 3)
- EVI5L (ecotropic viral integration site 5 like)
- GXYLT2 (glucoside xylosyltransferase 2)
- HOXA13 (homeobox A13)
- HSPA13 (heat shock protein family A (Hsp70) member 13)
- KBTBD6 (kelch repeat and BTB domain containing 6)
- MIGA1 (mitoguardin 1)
- MOAP1 (modulator of apoptosis 1)
- SLC35G2 (solute carrier family 35 member G2)
- ZDHHC16 (zDHHC palmitoyltransferase 16)

Weak evidence from PAR-CLIP, PMID 22012620 (4):
TGFBR2 RWDD2A C18orf32 PODXL

Weak evidence from PAR-CLIP, PMID 22100165 (4):
CTIF, DNAAF3, GMFB, MFSD8

Weak evidence from PAR-CLIP, PMID 22291592 (1):
MAST3

Weak evidence from PAR-CLIP, PMID 23446348 (24):
PEG10 TMEM167A BCL2L13 ZRSR2P1 FICD ZNF551 RTL8A SATB2 GAS1 SESN2 TXNIP PHF19 SHOC2 CDKN1B RRAGD XBP1P1 DCTN5 ZNF644 UBL4A SAR1A UBXN2B VPS37B ZNF623 TM9SF3

Weak evidence from PAR-CLIP, PMID 23592263 (33):
SPAM1 EFNB1 MKNK2 COPZ1 ATXN1L UST EDEM3 BAZ2A CCL22 MBD6 RGP1 IFNLR1 SSBP2 DYRK3 GPR156 CNOT4 ARHGAP1 SYNGR2 TNRC18P2 SF3B3 PLA2G2D DDX19B SLC4A2 SHMT1 TSN
FOXN3 LNPK MDM4 MAZ HIRIP3 CYTH3 NEUROD2 KMT2D

Weak evidence from PAR-CLIP, PMID 24398324 (1):
- GIGYF1 (GRB10 interacting GYF protein 1)

Weak evidence from PAR-CLIP, PMID 26701625 (21):
- ANKS1A (ankyrin repeat and sterile alpha motif domain containing 1A)
- CRABP2 (cellular retinoic acid binding protein 2)
- FKBP8 (FKBP prolyl isomerase 8)
- FOSL1 (FOS like 1, AP-1 transcription factor subunit)
- FZR1 (fizzy and cell division cycle 20 related 1)
- KLHDC10 (kelch domain containing 10)
- LDHA (lactate dehydrogenase A)
- MAP4 (microtubule associated protein 4)
- MLLT1 (MLLT1 super elongation complex subunit)
- NFE2L1 (NFE2 like bZIP transcription factor 1)
- PDXK (pyridoxal kinase)
- PGAP4 (post-GPI attachment to proteins GalNAc transferase 4)
- POLL (DNA polymerase lambda)
- PTPRJ (protein tyrosine phosphatase receptor type J)
- RAB11FIP4 (RAB11 family interacting protein 4)
- RALY (RALY heterogeneous nuclear ribonucleoprotein)
- SEC61A1 (SEC61 translocon subunit alpha 1)
- SHANK3 (SH3 and multiple ankyrin repeat domains 3)
- SKI (SKI proto-oncogene)
- TRPV2 (transient receptor potential cation channel subfamily V member 2)
- ULBP2 (UL16 binding protein 2)

Weak evidence from PAR-CLIP, PMID 27292025 (9):
- ADGRG3 (adhesion G protein-coupled receptor G3)
- ATP6V1E1 (ATPase H+ transporting V1 subunit E1)
- DGAT2L6 (diacylglycerol O-acyltransferase 2 like 6)
- MCFD2 (multiple coagulation factor deficiency 2, ER cargo receptor complex subunit)
- NUDT3 (nudix hydrolase 3)
- PPP1R11 (protein phosphatase 1 regulatory inhibitor subunit 11)
- RDH11 (retinol dehydrogenase 11)
- ZMYM4 (zinc finger MYM-type containing 4)
- ZNF614 (zinc finger protein 614)

microRNA: hsa-miR-449b-5p
